Pathway figure: Proposed functions of thioesterase II proteins
Paper: Structure and Functional Analysis of RifR, the Type II Thioesterase from  the Rifamycin Biosynthetic  Pathway. Heather B. Claxton, et al. J Biol Chem. 2009 Feb 20;284(8):5021-5029. PMC2643520, F1

Caption: Proposed functions of thioesterase II proteins. A, chain elongation by a PKS module. The chain elongation intermediate is transferred from the ACP of the upstream module to the ketosynthase (KS) domain. The acyltransferase (AT) domain transfers an acyl group building block from CoA to the ACP within the module. The KS domain catalyzes condensation of the new building block with the intermediate, releasing CO2. B, production of a decarboxylated acyl unit by the ketosynthase domain and the subsequent hydrolysis by a TEII. C, mispriming of a PKS by transfer of an acyl-phosphopantetheine arm by a promiscuous phosphopantetheinyl transferase (Pptase) and the subsequent hydrolysis by a TEII. D, hydrolysis of an amino acid derivative by a TEII from an NRPS module comprising an adenylation domain (A) and a peptide carrier protein (PCP) domain.
